# MntR regulon

Organism: Arthrobacter aurescens TC1
Source: RegPrecise 3
Regulator type: Transcription factor
Regulation mode: repressor
Size: 5 genes in 3 operons
Method: comparative genomics reconstruction; positions are relative to the first gene's start codon

Regulated operons:
- mntH. Site: TTTCGGTATGCCTAAC at -59 (score 5.4). Genes: mntH (AAur_pTC20050): Manganese transport protein MntH.
- mntH. Site: TTTCGGCACGCCTAAA at -61 (score 4.3). Genes: mntH (AAur_pTC10168): Manganese transport protein MntH.
- mtsA-mtsB-mtsC. Site: TTTCGGTATGCCTAAC at -7 (score 5.4). Genes: mtsA (AAur_3272): Manganese ABC transporter, substrate-binding protein; mtsB (AAur_3271): Manganese ABC transporter, ATP-binding protein; mtsC (AAur_3270): Manganese ABC transporter, permease protein.

Biological process: Manganese homeostasis
Effector: Manganese ion, (Mn2+)
Regulator family: DtxR
Regulator locus tag: AAur_pTC20049, AAur_2648
Regulog: MntR - Micrococcineae
